Pathway figure: Biosynthetic pathway of leukotrienes (LTs), LT receptors, and mechanisms of action of antileukotriene drugs (reproduced with permission from reference [])
Paper: Role of Leukotrienes and Leukotriene Modifiers in Asthma. Paolo Montuschi. Pharmaceuticals (Basel). 2010 Jun;3(6):1792-1811. PMC4033953, S1
Text mining of the figure suggests these Homo sapiens genes: CYSLTR2, PLA2G7, LTB4R2, PLA2G3, PLA2G12A, PLA2G2F, PLA2G6, GPR162, PLA2G4A, PLA2G5, PLA2G2A, PLA2G2C, PLA2G10, PLA2G1B, PLA2G2E, PLA2G4C, GPR17, PLA2G12B, ALOX5AP, PLA2G4D, PLA2G2D, LTA
